MNXR135916: Phosphatidate phosphatase (periplasmic, n-C18:0)

Reaction: 1,2-dioctadecanoylglycerol (MNXM4217) + phosphate (MNXM9) = 1,2-dioctadecanoyl-sn-glycerol 3-phosphate (MNXM737491) + H2O (WATER)
Not balanced or not checked.
Compounds:
- 1,2-dioctadecanoylglycerol (MNXM4217; chebi:234601), C39H76O5, charge 0, SMILES CCCCCCCCCCCCCCCCCC(=O)OCC(CO)OC(=O)CCCCCCCCCCCCCCCCC
- phosphate (MNXM9; chebi:43474), HO4P, charge -2, SMILES [H]OP(=O)([O-])[O-]
- 1,2-dioctadecanoyl-sn-glycerol 3-phosphate (MNXM737491; seedM:cpd15526)
- H2O (WATER; mnx:WATER), H2O, charge 0, SMILES [H]O[H]
EC numbers: 3.1.3.4 (phosphatidate phosphatase)

The same reaction in each source database:
- ModelSEED rxn09067 (Phosphatidate phosphatase (periplasmic, n-C18:0); PAPA180pp; Phosphatidate phosphatase (n-C18:0)): H2O + 1,2-dioctadecanoyl-sn-glycerol 3-phosphate = Phosphate + H+ + 1,2-Diacyl-sn-glycerol dioctadecanoyl
- ModelSEED rxn39053 (Phosphatidate phosphatase (n-C18:0); PAPA180): H2O + 1,2-dioctadecanoyl-sn-glycerol 3-phosphate = Phosphate + H+ + 1,2-Diacyl-sn-glycerol dioctadecanoyl
